A compound

Properties:
* Formula: C18H28O3
* Exact mass: 292.2038
* Mol weight: 292.41

Reactions:
* (9S,13S,15Z)-12-Oxo-10,11-dihydrophyto-15-enoate + NADP+ <=> this compound + NADPH + H+ (R03401, EC 1.3.1.42)
* (9Z,15Z)-(13S)-12,13-Epoxyoctadeca-9,11,15-trienoic acid <=> this compound (R03402, EC 5.3.99.6)

Pathways:
* alpha-Linolenic acid metabolism (map00592)
* Metabolic pathways (map01100)
* Biosynthesis of secondary metabolites (map01110)

Modules:
* Jasmonic acid biosynthesis (M00113)

Classification:
* Lipids > FA  Fatty acyls > FA02 Octadecanoids > FA0201 12-oxophytodienoic acid metabolites

Name of this compound: (9S,13S,15Z)-12-Oxophyto-10,15-dienoate
KEGG compound C01226
Also called: 12-OPDA; (15Z)-12-Oxophyto-10,15-dienoate; (15Z)-12-Oxophyto-10,15-dienoic acid; 9(S),13(S)-12-Oxo-PDA; 12-Oxo-10,15(Z)-phytodienoic acid; (9S,13S)-12-Oxophytodienoate; (9S,13S)-OPDA

Cross-references:
* PubChem: 4448
* ChEBI: 15560
* LIPIDMAPS: LMFA02010001
* KNApSAcK: C00000365
* J-GLOBAL: J264.010D
